MNXR129511: 4-trimethylammoniobutyraldehyde dehydrogenase

Reaction: 2 H(+) (MNXM1) + NADPH (MNXM738702) + 4-(trimethylamino)butanoate (MNXM738927) = NADP(+) (MNXM5) + 4-(trimethylamino)butanal (MNXM940) + H2O (WATER)
Mass and charge balanced.
Compounds:
- H(+) (MNXM1; mnx:PROTON), H, charge 1, SMILES [H+]
- NADPH (MNXM738702; chebi:57783), C21H26N7O17P3, charge -4, SMILES NC(=O)C1=CN([C@@H]2O[C@H](COP(=O)([O-])OP(=O)([O-])OC[C@H]3O[C@@H](N4C=NC5=C4N=CN=C5N)[C@H](OP(=O)([O-])[O-])[C@@H]3O)[C@@H](O)[C@H]2O)C=CC1
- 4-(trimethylamino)butanoate (MNXM738927; chebi:16244), C7H15NO2, charge 0, SMILES C[N+](C)(C)CCCC(=O)[O-]
- NADP(+) (MNXM5; chebi:58349), C21H25N7O17P3, charge -3, SMILES NC(=O)C1=CC=C[N+]([C@@H]2O[C@H](COP(=O)([O-])OP(=O)([O-])OC[C@H]3O[C@@H](N4C=NC5=C4N=CN=C5N)[C@H](OP(=O)([O-])[O-])[C@@H]3O)[C@@H](O)[C@H]2O)=C1
- 4-(trimethylamino)butanal (MNXM940; chebi:18020), C7H16NO, charge 1, SMILES C[N+](C)(C)CCCC=O
- H2O (WATER; mnx:WATER), H2O, charge 0, SMILES [H]O[H]
EC numbers: 1.2.1.47 (4-trimethylammoniobutyraldehyde dehydrogenase)

The same reaction in each source database:
- SABIO-RK 10202: H2O + NADP+ + 4-Trimethylammoniobutanal = H+ + NADPH + 4-Trimethylammoniobutanoate
